Signalling family: RARRES
Organism: Homo sapiens
Source: Raredon 2019

Ligand -> receptor pairs (+ joins subunits):
- RARRES2 -> CMKLR1

Ligand-side genes: RARRES2 (Retinoic acid receptor responder protein 2)
Receptor genes: CMKLR1 (Chemerin-like receptor 1)